Receptor: Pik3cb
Organism: Mus musculus
Protein name: Phosphatidylinositol 4,5-bisphosphate 3-kinase catalytic subunit beta isoform

Ligands in cell-cell communication lists:
1. Artn (Artemin): listed by NicheNet v1; predicted
2. Csf2 (Granulocyte-macrophage colony-stimulating factor): listed by NicheNet v1; predicted
3. Fgf1 (Fibroblast growth factor 1): listed by NicheNet v1; predicted
4. Fgf10 (Fibroblast growth factor 10): listed by NicheNet v1; predicted
5. Fgf15 (Fibroblast growth factor 15): listed by NicheNet v1; predicted
6. Fgf16 (Fibroblast growth factor 16): listed by NicheNet v1; predicted
7. Fgf17 (Fibroblast growth factor 17): listed by NicheNet v1; predicted
8. Fgf18 (Fibroblast growth factor 18): listed by NicheNet v1; predicted
9. Fgf2 (Fibroblast growth factor 2): listed by NicheNet v1; predicted
10. Fgf20 (Fibroblast growth factor 20): listed by NicheNet v1; predicted
11. Fgf22 (Fibroblast growth factor 22): listed by NicheNet v1; predicted
12. Fgf23 (Fibroblast growth factor 23): listed by NicheNet v1; predicted
13. Fgf3 (Fibroblast growth factor 3): listed by NicheNet v1; predicted
14. Fgf4 (Fibroblast growth factor 4): listed by NicheNet v1; predicted
15. Fgf5 (Fibroblast growth factor 5): listed by NicheNet v1; predicted
16. Fgf6 (Fibroblast growth factor 6): listed by NicheNet v1; predicted
17. Fgf7 (Fibroblast growth factor 7): listed by NicheNet v1; predicted
18. Fgf8 (Fibroblast growth factor 8): listed by NicheNet v1; predicted
19. Fgf9 (Fibroblast growth factor 9): listed by NicheNet v1; predicted
20. Gdnf (Glial cell line-derived neurotrophic factor): listed by NicheNet v1; predicted
21. Il2 (Interleukin-2): listed by NicheNet v1; predicted
22. Il5 (Interleukin-5): listed by NicheNet v1; predicted
23. Kl (Klotho): listed by NicheNet v1; predicted
24. Ngf (Beta-nerve growth factor): listed by NicheNet v1; predicted
25. Nrtn (Neurturin): listed by NicheNet v1; predicted
26. Pdgfa (Platelet-derived growth factor subunit A): listed by NicheNet v1; predicted
27. Pdgfb (Platelet-derived growth factor subunit B): listed by NicheNet v1; predicted
28. Pspn (Persephin): listed by NicheNet v1; predicted
29. Ret (Proto-oncogene tyrosine-protein kinase receptor Ret): listed by NicheNet v1; predicted
30. Tnf (Tumor necrosis factor): listed by NicheNet v1; predicted
31. Tnfsf10 (Tumor necrosis factor ligand superfamily member 10): listed by NicheNet v1; predicted
32. Vegfa (Vascular endothelial growth factor A, long form): listed by NicheNet v1; predicted